# PYGL deficiency
KEGG variant 5836v1, Homo sapiens
Type: Loss of function
Gene: PYGL  glycogen phosphorylase, liver form isoform 1

## Variations
- mutations; OmimVar: 613741

## Networks
- Glycogen metabolism (nt06017)

## Diseases
- Glycogen storage disease type VI (H01944)

## References
- Burwinkel B et al. Mutations in the liver glycogen phosphorylase gene (PYGL) underlying glycogenosis type VI. Am J Hum Genet 62:785-91 (1998) PMID:9529348
